3-deoxy-D-manno-octulosonate biosynthesis in Haemophilus influenzae (strain PittEE)

Class: Carbohydrate biosynthesis

Sub-pathway: 3-deoxy-D-manno-octulosonate from D-ribulose 5-phosphate
Step 2 of 3: 2-dehydro-3-deoxyphosphooctonate aldolase, gene kdsA (CGSHiEE_05365), UniProt A5UCE8, EC 2.5.1.55
  D-arabinose 5-phosphate + phosphoenolpyruvate + H2O = 3-deoxy-alpha-D-manno-2-octulosonate-8-phosphate + phosphate [RHEA:14053]
  Location: Cytoplasm
  Evidence for the pathway: by sequence model
